MNXR114921: isoleucine N-monooxygenase

Reaction: CO2 + 2 an oxidized flavin + (1E,2S)-2-methylbutanal oxime + 3 H2O = 2 a reduced flavin + L-isoleucine + 2 O2
Not balanced or not checked.
EC numbers: 1.14.14.39 (isoleucine N-monooxygenase)

The same reaction in each source database:
- MetaCyc 1.14.13.117-RXN: L-isoleucine + 2 dioxygen + 2 a reduced [NADPH-hemoprotein reductase] => (1E,2S)-2-methylbutanal oxime + 2 an oxidized [NADPH-hemoprotein reductase] + CO2 + 3 H2O
